A drug

## Efficacy
- Antihypoglycemia

The drug described above: Amylopectin (USAN)
KEGG drug D11546

## Comment
- Treatment of overnight hypoglycemia in glycogen-storage disease type 1a and 1b
- Same as: C00317

## Cross-references
- CAS: 9037-22-3
- PubChem: 384585522
